Equation: CDP-ethanolamine + an N-acylsphing-4-enine = an N-acylsphing-4-enine 1-phosphoethanolamine + CMP + H(+)
Left side:
- CDP-ethanolamine [CDP-ethanolamine(1−)]: CHEBI:57876; formula C11H19N4O11P2, charge -1; SMILES Nc1ccn([C@@H]2O[C@H](COP(=O)([O-])OP(=O)([O-])OCC[NH3+])[C@@H](O)[C@H]2O)c(=O)n1
- an N-acylsphing-4-enine [N-acylsphingosine]: CHEBI:52639; formula C19H36NO3R, charge 0; SMILES [1*]C(=O)N[C@@H](CO)[C@H](O)/C=C/CCCCCCCCCCCCC
Right side:
- an N-acylsphing-4-enine 1-phosphoethanolamine [N-acylsphingosine 1-phosphoethanolamine zwitterion]: CHEBI:73203; formula C21H42N2O6PR, charge 0; SMILES *C(=O)N[C@@H](COP(=O)([O-])OCC[NH3+])[C@H](O)/C=C/CCCCCCCCCCCCC
- CMP [cytidine 5'-monophosphate(2−)]: CHEBI:60377; formula C9H12N3O8P, charge -2; SMILES Nc1ccn([C@@H]2O[C@H](COP(=O)([O-])[O-])[C@@H](O)[C@H]2O)c(=O)n1
- H(+) [hydron]: CHEBI:15378; formula H, charge 1; SMILES [H+]
Reaction SMILES (left to right): NC1=NC(=O)N([C@@H]2O[C@H](COP(=O)([O-])OP(=O)([O-])OCC[NH3+])[C@@H](O)[C@H]2O)C=C1.[1*]C(=O)N[C@@H](CO)[C@H](O)/C=C/CCCCCCCCCCCCC>>*C(=O)N[C@@H](COP(=O)([O-])OCC[NH3+])[C@H](O)/C=C/CCCCCCCCCCCCC.NC1=NC(=O)N([C@@H]2O[C@H](COP(=O)([O-])[O-])[C@@H](O)[C@H]2O)C=C1.[H+]
Status: approved, chemically balanced.
Specific form of: CDP-ethanolamine + an N-acyl-sphingoid base = an N-acyl-sphingoid 1-phosphoethanolamine + CMP + H(+) (RHEA:45896)

Enzymes curated in Swiss-Prot (1 proteins, 1 organisms):
- Drosophila melanogaster (Fruit fly): Cpes (O77475; experimental; PMID:23449981)

Literature: PMID:23449981

Enzyme classification: EC 2.7.8.48, ceramide phosphoethanolamine synthase
Gene Ontology function: GO:0002950 ceramide phosphoethanolamine synthase activity
Cross-references: MetaCyc RXN-15020; KEGG R01503
Rhea entry RHEA:45892.
